PHEOCHROMOCYTOMA, SUSCEPTIBILITY TO
Organism: Homo sapiens
Source: DisGeNet, disease

Members (7):
GDNF, MAX, RET, SDHB, SDHD, TMEM127, VHL